CPE (carboxypeptidase E)
Signalling relations curated in SPIKE. Organism: Homo sapiens.

- Interacts with: GTF3C1 (IP) [PMID 16169070]; MED31 (IP) [PMID 16169070]; POLA2 (IP) [PMID 16169070]; POLDIP2 (IP) [PMID 16169070]; CHD3 (IP) [PMID 16169070]; PMCH (IP) [PMID 16189514]; RPA1 (IP) [PMID 16169070]; ROBO2 (IP) [PMID 16169070, 16713569]; LRIF1 (Y2H) [PMID 16169070]; RIF1 (Y2H) [PMID 17145710]; UTP14A (IP) [PMID 16169070]; GCG (IP) [PMID 16189514]